NR4A2-RXRA complex
Homo sapiens, CORUM

Whereas ligand-dependent RXRA activity is inhibited by RARA in JEG-3 cells, NGFI-B (NR4A1) and NURR1 (NR4A2) promote the transcriptional activation by 9-cis retinoic acid (alitretinoin) or synthetic ligands specific for RXRA (PMID: 7705655).

Synonyms: NURR1-NR2B1 complex
Functions: nucleus; cellular response to hormone stimulus; positive regulation of DNA-templated transcription; cellular response to retinoic acid
Drugs: 9-cis retinoic acid (alitretinoin) promotes the transcriptional activation activity of the NR4A2(NURR1)-RXRA complex and the RXRA-NR4A1 (NGFI-B) complex in JEG-3 cells (PMID: 7705655). In human glioblastoma U87 cells using a luciferase reporter-based assay it was shown that bexarotene increases the transcription activity of the NR4A2-RXRA complex (PMID: 33570383).
Cell line: JEG-3 cells
Purification: two hybrid; electrophoretic mobility shift assay
Reference: PMID 7705655

Subunits (2):
- NR4A2 (nuclear receptor subfamily 4 group A member 2): Nuclear receptor subfamily 4 group A member 2
- RXRA (retinoid X receptor alpha): Retinoic acid receptor RXR-alpha
